Protoporphyrin-IX biosynthesis in Clostridium beijerinckii (strain ATCC 51743 / NCIMB 8052) (Clostridium acetobutylicum)

Class: Porphyrin-containing compound metabolism

Sub-pathway: 5-aminolevulinate from L-glutamyl-tRNA(Glu)
Step 1 of 2: Glutamyl-tRNA reductase, gene hemA (Cbei_1283), UniProt A6LSY3, EC 1.2.1.70
  (S)-4-amino-5-oxopentanoate + tRNA(Glu) + NADP(+) = L-glutamyl-tRNA(Glu) + NADPH + H(+) [RHEA:12344]
  Evidence for the pathway: by sequence model
Step 2 of 2: Glutamate-1-semialdehyde 2,1-aminomutase, gene hemL (Cbei_1288), UniProt A6LSY8, EC 5.4.3.8
  (S)-4-amino-5-oxopentanoate = 5-aminolevulinate [RHEA:14265]
  Cofactors: pyridoxal 5'-phosphate
  Location: Cytoplasm
  Evidence for the pathway: by sequence model

Sub-pathway: coproporphyrinogen-III from 5-aminolevulinate
Step 2 of 4: Porphobilinogen deaminase, gene hemC (Cbei_1285), UniProt A6LSY5, EC 2.5.1.61
  4 porphobilinogen + H2O = hydroxymethylbilane + 4 NH4(+) [RHEA:13185]
  Cofactors: dipyrromethane
  Evidence for the pathway: by sequence model
